RNF139 (ring finger protein 139)
Signalling relations curated in SPIKE. Organism: Homo sapiens.

Interacts with: UBE2Z (Y2H) [PMID 19690564]; COPS5 (IP) [PMID 16713569]